# Fur regulon

Organism: Phenylobacterium zucineum HLK1
Source: RegPrecise 3
Regulator type: Transcription factor
Regulation mode: repressor (activator)
Size: 19 genes in 7 operons
Method: comparative genomics reconstruction; positions are relative to the first gene's start codon

Regulated operons:
Operon nuoA-nuoB-nuoC-nuoD-PHZ_c1801-nuoE-nuoF-nuoG-nuoH
  Site: GTTGCGAGCGGCTCGCAAG at -87 (score 5.1)
  nuoA (PHZ_c1805): NADH ubiquinone oxidoreductase chain A (EC 1.6.5.3)
  nuoB (PHZ_c1804): NADH-ubiquinone oxidoreductase chain B (EC 1.6.5.3)
  nuoC (PHZ_c1803): NADH-ubiquinone oxidoreductase chain C (EC 1.6.5.3)
  nuoD (PHZ_c1802): NADH-ubiquinone oxidoreductase chain D (EC 1.6.5.3)
  PHZ_c1801: Hypothetical protein
  nuoE (PHZ_c1800): NADH-ubiquinone oxidoreductase chain E (EC 1.6.5.3)
  nuoF (PHZ_c1799): NADH-ubiquinone oxidoreductase chain F (EC 1.6.5.3)
  nuoG (PHZ_c1798): NADH-ubiquinone oxidoreductase chain G (EC 1.6.5.3)
  nuoH (PHZ_c1797): NADH-ubiquinone oxidoreductase chain H (EC 1.6.5.3)
Operon omp7
  Site: CTTGCGACTCATTCTCATT at -76 (score 5.2)
  omp7 (PHZ_p0219): TonB-dependent siderophore receptor
Operon feoA-feoB
  Site: ACTGATAATCGTTCTCAAT at -43 (score 3.8)
  feoA (PHZ_c2825): Ferrous iron transport protein A
  feoB (PHZ_c2826): Ferrous iron transport protein B
Operon omp5-COG3182
  Site: GATGAGATTGACTTGCAAC at -67 (score 4.7)
  omp5 (PHZ_c1093): TonB-dependent siderophore receptor
  COG3182 (PHZ_c1094): PepSY-associated TM helix domain-containing protein
Operon PF03929-PHZ_c0806-PHZ_c0807
  Site: AATGCGAGGCGTTCGCAAC at -36 (score 5.2)
  PF03929 (PHZ_c0805): PepSY-associated TM helix domain-containing protein
  PHZ_c0806: Putative exported protein
  PHZ_c0807: Putative exported protein
Operon omp2
  Site: CTTGCGAATGATTCTCATT at -84 (score 5.1)
  omp2 (PHZ_c0293): TonB-dependent siderophore receptor
Operon omp6
  Site: ATTGCGAGTTATTCGCAAC at -67 (score 5.3)
  omp6 (PHZ_c2766): TonB-dependent siderophore receptor

Biological process: Iron homeostasis
Effector: Iron ion, (Fe2+)
Regulator family: FUR
Regulator locus tag: PHZ_c3455
Regulog: Fur - Caulobacterales
